Automatic matches of the figure's words to Homo sapiens gene names (unchecked): INA, PRX, BMAL1, CLOCK, NAMPT, SIRT3, IK

Caption: Interactions between cellular metabolism, the circadian molecular clock, and ion channels. The core molecular clock consists of positive elements, such as circadian locomotor output kaput (CLOCK) and brain and muscle ARNT-like 1 (BMAL1), that positively regulate the expression of PERs and CRYs, which comprise negative elements, repressing the activity of CLOCK and BMAL1 []. An additional feedback loop involves the BMAL1/CLOCK-mediated transcription of REV-ERB and RAR-related orphan receptor (ROR) proteins that inhibit and initiate Bmal1 transcription, respectively. Casein kinase 1 (CK1) enzymes contribute to timekeeping through phosphorylation and destabilization of PER. Reduced forms of NAD(H) and NADP(H) enhance DNA-binding activity of BMAL1 and CLOCK, while oxidized NAD+ and NADP+ inhibit their DNA binding []. Nicotinamide phosphoribosyltransferase (NAMPT) is a rate-limiting enzyme in the NAD+biosynthetic pathway and is the driving force for rhythmic levels of cellular NAD+ which, in turn, activate NAD+-dependent histone deacetylases, sirtuin 1 (SIRT1) and sirtuin 3 (SIRT3) [,]. SIRT1 has been found to exhibit circadian oscillatory activity and alter clock gene expression. SIRT3 is located in the mitochondria where it mediates metabolic processes. Heme is a known sensor of cellular redox state that binds to nuclear receptors REV-ERBα and REV-ERBβ and modulates their activity [,]. AMP-activated protein kinase (AMPK) is an important sensor of cellular energy state activated by a high AMP/ATP ratio. AMPK mediates phosphorylation of CRY and CK1 []. Phosphorylation of CRY marks it for degradation and phosphorylation of CK1 increases its activity and accelerates degradation of PER2. The balance between ROS levels and antioxidant defense systems, such as peroxiredoxins (Prx) and glutathione (GSH), contribute to the overall redox state. Ca2+, K+, and Na+ ion channels have been shown to be sensitive to redox modifications.
Paper: Circadian redox rhythms in the regulation of neuronal excitability. Mia Y. Bothwell, et al. Free Radic Biol Med. ;119:45-55. PMC5910288, Figure 3
Pathway figure: Interactions between cellular metabolism, the circadian molecular clock, and ion channels
